Curated chemical-gene interactions, Comparative Toxicogenomics Database
Organism: Homo sapiens

The compound results in decreased activity of protein:
- ACHE (PMID 26210933)

Interactions in context:
- the compound inhibits the reaction [cyclohexyl methylphosphonofluoridate results in decreased activity of ACHE protein] (PMID 26210933)
- the compound inhibits the reaction [Paraoxon results in decreased activity of ACHE protein] (PMID 26210933)

Compound: 1,3-bis(2-hydroxyiminomethylpyridinium)propane (MeSH C489957)
